Causal activity model. Organism: Saccharomyces cerevisiae S288C.

1. ribosome binding, enabled by SUP35 [direct assay: PMID 8469113]

Gene products: SUP35

Model: enabled by SUP35 Scer